GAPDH: innate immunity interactions
Curated in InnateDB. Organism: Homo sapiens.

- ADRB2 interacts with GAPDH (physical association). coimmunoprecipitation, epithelial cell, embryonic kidney cell line, PMID 23798571; affinity chromatography technology, PMID 23798571
- APP interacts with GAPDH (physical association). protein array, PMID 21832049
- Complex of 3 interactors (physical association). affinity chromatography technology, PMID 16474839
- Complex of 4 interactors (physical association). mass spectrometry studies of complexes, monocyte, histiocytic lymphoma cell, PMID 15479637
- EGFR interacts with GAPDH (physical association). pull down, epithelial cell, carcinoma cell line, PMID 16799092; ubiquitin reconstruction, PMID 24658140; affinity chromatography technology, PMID 23956138; affinity chromatography technology, PMID 16799092
- EP300 physically interacts with GAPDH (physical interaction; GAPDH dna). chromatin immunoprecipitation assays, epithelial cell, prostate cancer cell line, PMID 15494311
- GAPDH interacts with CAMP (physical association). affinity chromatography technology, monocyte, peripheral blood, PMID 19605696; solid phase assay, PMID 19605696
- GAPDH interacts with CSF1 (translational regulation; CSF1 rna). electrophoretic mobility shift assay, epithelial cell, ovary cancer cell line, PMID 15867372
- GAPDH interacts with GTF2B (physical association; GAPDH dna). chromatin immunoprecipitation assay, mononuclear cell, peripheral blood, PMID 15347678
- GAPDH interacts with IL7R (physical association). anti bait coimmunoprecipitation, CD4-positive helper T cell, PMID 20167604
- GAPDH interacts with ILF3 (physical association; GAPDH rna). affinity chromatography technology, epithelial cell, cervical cancer cell line, PMID 18490444
- GAPDH interacts with MEX3A (physical association; GAPDH rna). anti tag coimmunoprecipitation, epithelial cell, kidney cell line, PMID 17267406
- GAPDH interacts with MEX3B (physical association; GAPDH rna). anti tag coimmunoprecipitation, epithelial cell, kidney cell line, PMID 17267406
- GAPDH interacts with PABPC1 (physical association; GAPDH rna). anti tag coimmunoprecipitation, epithelial cell, kidney cell line, PMID 17267406
- GAPDH physically interacts with CDC73 (physical interaction; GAPDH dna). chromatin immunoprecipitation assays, liver cancer cell, PMID 17911113
- GAPDH physically interacts with CDK1 (physical interaction). gst pull down, PMID 16474839; coimmunoprecipitation, epithelial cell, colorectal cancer cell line, PMID 16474839
- GAPDH physically interacts with CTR9 (physical interaction; GAPDH dna). chromatin immunoprecipitation assays, liver cancer cell, PMID 17911113
- GAPDH physically interacts with NUDT2 (physical interaction). molecular weight estimation by autoradiography, PMID 7626640
- GAPDH physically interacts with RAB2A (physical interaction). coimmunoprecipitation, epithelial cell, cervical cancer cell line, PMID 15485821
- GAPDH physically interacts with SET (physical interaction). coimmunoprecipitation, epithelial cell, colorectal cancer cell line, PMID 16474839; affinity chromatography technology, PMID 16474839; pull down, PMID 16474839
- GAPDH physically interacts with XPO1 (physical interaction). anti tag coimmunoprecipitation, epithelial cell, colorectal adenocarcinoma cell line, PMID 14617633
- LEO1 physically interacts with GAPDH (physical interaction; GAPDH dna). chromatin immunoprecipitation assays, liver cancer cell, PMID 17911113
- MEX3C interacts with GAPDH (physical association; GAPDH rna). anti tag coimmunoprecipitation, epithelial cell, kidney cell line, PMID 17267406